A compound

[Properties]
  Formula: C18H27OR

[Reactions]
  alpha-Linolenoyl-[glycerolipid] + 2 Ferrocytochrome b5 + Oxygen + 2 H+ <=> this compound + 2 Ferricytochrome b5 + 2 H2O (R13058, EC 1.14.19.47)

Name of this compound: Stearidonoyl-[glycerolipid]
KEGG compound C22564
Also called: (6Z,9Z,12Z,15Z)-Octadeca-6,9,12,15-tetraenoyl-[glycerolipid]

[Comment]
  Generic compound in reaction hierarchy

[Cross-references]
  PubChem: 497619923
